a 3-oxohexanoyl-[acp domain within a fatty acid synthase] (cpd48494) in ModelSEED biochemistry

formula C20H34N3O10PR2S, charge 0; SMILES *[NH2+][C@@H](COP(=O)([O-])OCC(C)(C)[C@@H](O)C(=O)NCCC(=O)NCCSC(=O)CC(=O)CCC)C(*)=O

MetaCyc 3-oxo-hexanoyl-TYPE-I-FAS-ACPs

Formed in:
- H+ + Malonyl-CoA + a butanoyl-[acp domain within a fatty acid synthase] <=> CoA + CO2 + a 3-oxohexanoyl-[acp domain within a fatty acid synthase] (rxn57399)
- NADP + a (3R)-3-hydroxyhexanoyl-[acp domain within a fatty acid synthase] <=> NADPH + H+ + a 3-oxohexanoyl-[acp domain within a fatty acid synthase] (rxn57678)